Pathway figure: Hypothetical pathway involved in general cerebellum-mediated motor learning
Paper: Sensorimotor enhancement in mouse mutants lacking the Purkinje cell-specific Gi/o modulator, Pcp2(L7). Emilia Iscru, et al. Mol Cell Neurosci. ;40(1):62-75. PMC2637474, F7
Text mining of the figure suggests these Homo sapiens genes: CS, GC, DCN
Text mining of the figure suggests these Mus musculus genes: Cs, us, Gc, Dcn

Caption: Hypothetical pathway involved in general cerebellum-mediated motor learning. Model is based on classical delay eye-blink conditioning (adapted from in ), and so it may not precisely apply to fear conditioning and/or gross motor (rotarod) learning. The tone (conditioned stimulus, or CS) and shock (unconditioned stimulus, or US) signals are conveyed to and converge on the Purkinje cell via the mossy fiber (green arrows) and climbing fiber (red arrows) pathways, respectively. Signal integration occurs within the Purkinje cell, and conjunctive arrival of the two signals can result in depression of the GC-PC synapse (LTD). Conditioned response (CR) memory is stored in the deep cerebellar nuclei, possibly at the mossy fiber synapse. The Purkinje cell controls the rate of acquisition and asymptote of the CR. As shown in the inset to the right of the PJ cell, increased PJ cell activation (or increased [L7]) results in decreased nuclear cell activation and slower association of the CS and US. In contrast, LTD (or decreased [L7]) would result in faster association. The model could be altered to account for the possibility that LTP and not LTD at the GC-PC synapse may be the memory correlate in the case of fear conditioning (). In this case increased [L7] could be facilitatory, even though our data show that L7 gene inactivation causes no detectable effect on fear memory. Nevertheless our data suggest that acquisition, or tone-shock association, is facilitated by L7 gene inactivation, possibly due to PC depression.
